MNXR156336: Transport of 2-Methyl-3-Hydroxy-Valerate

Reaction: 2-Methyl-3-hydroxyvaleric acid [side 1] = 2-Methyl-3-hydroxyvaleric acid [side 2]
Mass and charge balanced. Transport between compartments.
Compounds:
- 2-Methyl-3-hydroxyvaleric acid (MNXM116857; chebi:173537), C6H12O3, charge 0, SMILES CCC(O)C(C)C(=O)O

The same reaction in each source database:
- BiGG 2M3HVACte (Transport of 2-Methyl-3-Hydroxy-Valerate): 2-Methyl-3-Hydroxy-Valerate [extracellular] = 2-Methyl-3-Hydroxy-Valerate [cytosol]
- BiGG EX_2m3hvac_e (Exchange of 2-Methyl-3-Hydroxy-Valerate): 2-Methyl-3-Hydroxy-Valerate [model boundary] = 2-Methyl-3-Hydroxy-Valerate [extracellular]
- VMH 2M3HVACte: 2-Methyl-3-Hydroxy-Valerate [cytosol] => 2-Methyl-3-Hydroxy-Valerate [extracellular]
